MNXR97632: DUDP transport via dTDP antiport

Reaction: dTDP (MNXM152) [side 1] + dUDP (MNXM572) [side 2] = dTDP (MNXM152) [side 2] + dUDP (MNXM572) [side 1]
Mass and charge balanced. Transport between compartments.

The same reaction in each source database:
- BiGG DNDPt14m (DUDP transport via dTDP antiport): DTDP C10H13N2O11P2 [cytosol] + DUDP C9H11N2O11P2 [mitochondrion] = DUDP C9H11N2O11P2 [cytosol] + DTDP C10H13N2O11P2 [mitochondrion]
- BiGG DNDPt22m (DTDP transport via dUDP antiport): DUDP C9H11N2O11P2 [cytosol] + DTDP C10H13N2O11P2 [mitochondrion] = DTDP C10H13N2O11P2 [cytosol] + DUDP C9H11N2O11P2 [mitochondrion]
- VMH DNDPt14m: dTDP [mitochondrion] + dUDP [cytosol] => dTDP [cytosol] + dUDP [mitochondrion]
- VMH DNDPt22m: dTDP [cytosol] + dUDP [mitochondrion] => dTDP [mitochondrion] + dUDP [cytosol]
